5-(3-(2-(3-hydroxy-4-(3-(trifluoromethyl)phenyl)butyl)-5-oxopyrrolidin-1-yl)propyl)thiophene-2-carboxylate
organism not stated, Comparative Toxicogenomics Database, MeSH C545122

Interactions in context:
- 5-(3-(2-(3-hydroxy-4-(3-(trifluoromethyl)phenyl)butyl)-5-oxopyrrolidin-1-yl)propyl)thiophene-2-carboxylate binds to and results in increased activity of PTGER4 protein (PMID 20008547)
